MNXR112750: glycoprotein 6-alpha-L-fucosyltransferase

Reaction: GDP (MNXM1103287) + G10770 (MNXM9310) = GDP-L-fucose (MNXM731357) + G00014 (MNXM7900)
Not balanced or not checked.
EC numbers: 2.4.1.68 (glycoprotein 6-alpha-L-fucosyltransferase)

The same reaction in each source database:
- KEGG R09319: GDP-L-fucose + G00014 <=> GDP + G10770
